Candidate Homo sapiens genes, from OCR of the figure and alias matching: STRA6, UCP1, ADRB3

Caption: Schematic showing how retinoids regulate thermogenic gene expression in adipocytes. Retinoids are mainly stored as retinyl esters stored in hepatic stellate cells or hepatocytes and can be transported as retinol bound to retinol-binding protein (RBP) to peripheral tissues including adipose tissue. After uptake via the multi-transmembrane cell surface receptor STRA6, retinol is oxidized by alcohol- and retinol dehydrogenases (ADH/ RDH) to retinaldehyde which in the next step gets converted to retinoic acid (RA) by aldehyde dehydrogenases (ALDH). In the cytosol, retinoic acid is bound to cellular retinoic acid binding proteins (CRABP). Retinaldehyde and all-trans RA can activate the nuclear retinoic acid receptor (RAR) while 9-cis RA activates both RAR and retinoid X receptor (RXR). RXR also forms heterodimers with peroxisome proliferator-activated receptor gamma (PPARγ). RAR and RXR bind as homo- or heterodimers to genomic retinoic acid response elements (RARE) which can be found in the promoter region of the UCP1 gene and thereby regulate thermogenic gene expression. In addition, cold stress is the canonical activator of the thermogenic program in adipocytes via stimulation of the central nervous system (CNS). Efferent sympathetic neurons activate membrane-bound β3-adrenergic receptors (ADRB3) which leads to activation of the protein kinase A (PKA)-p38 mitogen-activated protein kinase (p38MAPK) pathway resulting in the transcription of UCP-1 and other thermogenic genes.
Paper: The Transcriptional Role of Vitamin A and the Retinoid Axis in Brown Fat Function. Carsten T. Herz, et al. Front Endocrinol (Lausanne). 2020;11:608. PMC7531533, F1
Pathway figure: Schematic showing how retinoids regulate thermogenic gene expression in adipocytes
